Organism: Homo sapiens

Regulation collected from pathway and interaction resources:
HNF4A (Hepatocyte nuclear factor 4-alpha) induces transcription of [this gene product] [TransmiR; PMID 23775631]

Target: hsa-miR-409-3p
Identifier: MIMAT0001639